copper(II)(1,10-phenanthroline)3
organism not stated, Comparative Toxicogenomics Database, MeSH C118336

Copper(II)(1,10-phenanthroline)3 results in decreased activity of protein mutant form:
- SLC1A2 (PMID 11724778)

Interactions in context:
- dihydrokainic acid inhibits the reaction [copper(II)(1,10-phenanthroline)3 results in decreased activity of SLC1A2 protein mutant form] (PMID 11724778)
- Dithiothreitol inhibits the reaction [copper(II)(1,10-phenanthroline)3 results in decreased activity of SLC1A2 protein mutant form] (PMID 11724778)
